Molecular mechanism of EsxN immune escape from macrophage killing and the role of ISG15 in this process
EsxN drives ISG15-mediated dsDNA release to activate cGAS-STING signaling and promote mycobacterial survival. Qiao Zhang, et al. Microbiol Spectr. 2026 Apr;14(4). PMC13055286, F8

The molecular mechanism of EsxN immune escape from macrophage killing and the role of ISG15 in this process. In wild-type THP-1 cells, when infected by EsxN-overexpressed M. smegmatis, the bacteria are phagocytosed by phagosomes and further mature to form phagolysosomes. EsxN induces the cells to release more dsDNA to further activate the cGAS-STING signaling pathway. After IRF3 translocation to the nucleus, it activates the transcription of downstream type I interferon-stimulated genes, which in turn antagonizes the transcriptional activation of pro-inflammatory cytokines, ultimately preventing mycobacteria from being killed, providing them with a more stable survival environment, and promoting the survival of mycobacteria. However, with ISG15 deficiency, EsxN cannot induce cells to release more dsDNA to activate the cGAS-STING signaling pathway, and the transcriptional level of type I interferon-stimulated genes cannot be activated as a result, finally leading to the disappearance of the mycobacterial survival advantage brought by EsxN

Text mining of the figure suggests these Homo sapiens genes: ISG15, IRF3, TBK1
